MNXR175330: beta-L-arabinoside arabinohydrolase

Reaction: Alcohols (MNXM491162) + aldehydo-L-arabinose (MNXM734859) = Beta-L-arabinosides (MNXM491982) + H2O (WATER)
Not balanced or not checked.
Compounds:
- Alcohols (MNXM491162; seedM:cpd22318), HO*, charge 0, SMILES [*]O[H]
- aldehydo-L-arabinose (MNXM734859; chebi:6182), C5H10O5, charge 0, SMILES O=C[C@H](O)[C@@H](O)[C@@H](O)CO
- Beta-L-arabinosides (MNXM491982; seedM:cpd22457), C5H9O5*, charge 0, SMILES [*]O[C@H]1OC[C@H](O)[C@H](O)[C@H]1O
- H2O (WATER; mnx:WATER), H2O, charge 0, SMILES [H]O[H]
EC numbers: 3.2.1.88 (non-reducing end beta-L-arabinopyranosidase)

The same reaction in each source database:
- ModelSEED rxn19230 (beta-L-arabinoside arabinohydrolase; BETA-L-ARABINOSIDASE-RXN.c; beta-L-arabinosidase; vicianosidase): H2O + Beta-L-arabinosides = Alcohols + L-ARABINOSE
